Pathway figure: Physiological evaluation for salt tolerance in green and purple leaf color rice cultivars at seedling stage
Paper: Physiological evaluation for salt tolerance in green and purple leaf color rice cultivars at seedling stage. Noppawan Nounjan, et al. Physiol Mol Biol Plants. 2021 Dec;27(12):2819-2832. PMC8720124, F8
Candidate Homo sapiens genes, from OCR of the figure and alias matching: SOS2, SOS1

Caption: Illustrated model comparing the differences, between PK and ND 019 leaves, in Na+ stress response of genes encoding the ion transporters (SOS1 and NHX1) regulated by SOS2 which is sequentially activated through the signal transduction pathway involving Ca2+ as the second messenger and the Ca+2 binding protein (SOS3). [PK, Pokkali (the green-leaved genotype); ND 019, Niew Dam 019 (the purple-leaved genotype); ↑, upregulation; − , stable expression]
